Schematic diagram illustrating the proposed triggering receptor expressed on the myeloid cells-1 (TREM-1) signaling pathway involved in downstream inflammatory machinery, which contributes to acute ischemic neuronal cell death
Serum Levels of Soluble Triggering Receptor Expressed on Myeloid Cells-1 Associated with the Severity and Outcome of Acute Ischemic Stroke. Jyun-Bin Huang, et al. J Clin Med. 2021 Jan;10(1):61. PMC7795761, F2

Schematic diagram illustrating the proposed triggering receptor expressed on the myeloid cells-1 (TREM-1) signaling pathway involved in downstream inflammatory machinery, which contributes to acute ischemic neuronal cell death. Acute ischemic stroke may cause ischemic brain cell death, which is influenced by the amount of human S100 calcium-binding protein B (S100B). Acute ischemic insult is a danger signal, which activates soluble TREM-1 (sTREM-1) from the shedding of membrane TREM-1 in activated glial cells, promoting an increased production of proinflammatory cytokines/chemokines in cerebrospinal fluid and leakage to serum from disrupted BBB. TNF-α: tumor necrosis α, IL-1α: interleukin 1α, IL-1β: interleukin 1β IL-6: interleukin 6, IL-8: interleukin 8, IFN-γ: interferon-γ, MCP-1: monocyte chemoattractant protein-1, MMPs, matrix metalloproteinases.
